# DDX10
Organism: Homo sapiens
Identifier: Q13206
Protein name: Probable ATP-dependent RNA helicase DDX10

Regulation collected from pathway and interaction resources:
1. Signalling regulators without a cited paper, each acts on DDX10: ERBB2 [PhosphoPoint]
2. AR (Androgen receptor) regulates transcription of DDX10 [HTRIdb; PMID 20610535]

Intercellular roles and location: intracellular